tin protoporphyrin IX
Rattus norvegicus, Comparative Toxicogenomics Database, MeSH C032628

Tin protoporphyrin IX results in decreased activity of protein:
- Hmox1 (PMID 11019995)
- Hmox2 (PMID 21448202)

Tin protoporphyrin IX results in decreased expression of protein:
- Hmox1 (PMID 21968084)
- Hmox2 (PMID 25824035)

Tin protoporphyrin IX results in increased expression of protein:
- Hmox1 (PMID 30040983)

Interactions in context:
- tin protoporphyrin IX inhibits the reaction [cobaltiprotoporphyrin inhibits the reaction [Dietary Fats results in decreased expression of ADIPOQ protein]] (PMID 25959017)
- tin protoporphyrin IX inhibits the reaction [cobaltiprotoporphyrin promotes the reaction [Oxygen deficiency results in increased phosphorylation of AKT1 protein]] (PMID 24658657)
- tin protoporphyrin IX inhibits the reaction [Hemin inhibits the reaction [Carbon Monoxide results in increased cleavage of and results in increased activity of CASP3 protein]] (PMID 19520142)
- tin protoporphyrin IX inhibits the reaction [Dipyridamole inhibits the reaction [Lipopolysaccharides results in increased expression of CCL2 protein]] (PMID 20940016)
- tin protoporphyrin IX inhibits the reaction [cobaltiprotoporphyrin inhibits the reaction [Dietary Fats results in increased expression of CRP protein]] (PMID 25959017)
- tin protoporphyrin IX inhibits the reaction [astaxanthine inhibits the reaction [1-Methyl-4-phenylpyridinium results in increased expression of CYBB mRNA]] (PMID 23272707)
- tin protoporphyrin IX inhibits the reaction [Hemin inhibits the reaction [1-Methyl-4-phenylpyridinium results in increased expression of CYBB mRNA]] (PMID 23272707)
- tin protoporphyrin IX inhibits the reaction [Hemin inhibits the reaction [1-Methyl-4-phenylpyridinium results in increased expression of CYBB protein]] (PMID 23272707)
- tin protoporphyrin IX inhibits the reaction [cobaltiprotoporphyrin promotes the reaction [Oxygen deficiency results in increased phosphorylation of GSK3B protein]] (PMID 24658657)
- tin protoporphyrin IX binds to and results in decreased activity of HMOX1 protein (PMID 12133272)
- [tin protoporphyrin IX co-treated with Hemin] results in increased expression of HMOX1 protein (PMID 25824035)
- tin protoporphyrin IX inhibits the reaction [Aminolevulinic Acid results in increased activity of HMOX1 protein] (PMID 12853123)
- tin protoporphyrin IX inhibits the reaction [astaxanthine promotes the reaction [1-Methyl-4-phenylpyridinium results in increased expression of HMOX1 mRNA]] (PMID 23272707)
- tin protoporphyrin IX inhibits the reaction [astaxanthine promotes the reaction [1-Methyl-4-phenylpyridinium results in increased expression of HMOX1 protein]] (PMID 23272707)
- tin protoporphyrin IX inhibits the reaction [Carbon Monoxide results in increased activity of HMOX1 protein] (PMID 19520142)
- tin protoporphyrin IX inhibits the reaction [Carbon Tetrachloride results in increased expression of HMOX1 protein] (PMID 17275847)
- tin protoporphyrin IX inhibits the reaction [cobaltiprotoporphyrin inhibits the reaction [Dietary Fats results in decreased expression of HMOX1 protein]] (PMID 25959017)
- tin protoporphyrin IX inhibits the reaction [cobaltiprotoporphyrin results in increased activity of HMOX1 protein] (PMID 18437084)
- tin protoporphyrin IX inhibits the reaction [cobaltiprotoporphyrin results in increased expression of HMOX1 protein] (PMID 15226216)
- tin protoporphyrin IX inhibits the reaction [Curcumin results in increased activity of HMOX1 protein] (PMID 18784349)
- tin protoporphyrin IX inhibits the reaction [Hemin promotes the reaction [1-Methyl-4-phenylpyridinium results in increased expression of HMOX1 mRNA]] (PMID 23272707)
- tin protoporphyrin IX inhibits the reaction [Hemin results in decreased expression of HMOX1 protein] (PMID 25824035)
- tin protoporphyrin IX inhibits the reaction [manganese chloride results in increased expression of HMOX1 protein] (PMID 30040983)
- tin protoporphyrin IX inhibits the reaction [Methamphetamine results in increased activity of HMOX1 protein] (PMID 19576919)
- tin protoporphyrin IX inhibits the reaction [Simvastatin results in increased expression of HMOX1 protein] (PMID 21968084)
- [tin protoporphyrin IX results in decreased activity of HMOX1 protein] which results in decreased susceptibility to Methamphetamine (PMID 19576919)
- tin protoporphyrin IX inhibits the reaction [cobaltiprotoporphyrin inhibits the reaction [Dietary Fats results in increased expression of IL10 protein]] (PMID 25959017)
- tin protoporphyrin IX inhibits the reaction [cordycepin promotes the reaction [Lipopolysaccharides results in increased secretion of IL10 protein]] (PMID 29702279)
- tin protoporphyrin IX inhibits the reaction [cordycepin inhibits the reaction [Lipopolysaccharides results in increased secretion of IL6 protein]] (PMID 29702279)
- tin protoporphyrin IX inhibits the reaction [Curcumin inhibits the reaction [PDGFB protein results in increased phosphorylation of MAPK1 protein]] (PMID 18784349)
- tin protoporphyrin IX inhibits the reaction [Curcumin inhibits the reaction [PDGFB protein results in increased phosphorylation of MAPK3 protein]] (PMID 18784349)
- tin protoporphyrin IX inhibits the reaction [cordycepin inhibits the reaction [Lipopolysaccharides results in increased activity of MPO protein]] (PMID 29702279)
- tin protoporphyrin IX promotes the reaction [Trinitrobenzenesulfonic Acid results in increased activity of MPO protein] (PMID 17292349)
- tin protoporphyrin IX inhibits the reaction [astaxanthine promotes the reaction [1-Methyl-4-phenylpyridinium results in increased expression of NFE2L2 protein]] (PMID 23272707)
- tin protoporphyrin IX inhibits the reaction [Hemin results in decreased expression of NFE2L2 protein] (PMID 25824035)
- tin protoporphyrin IX inhibits the reaction [Hemin results in increased expression of NFE2L2 protein] (PMID 25824035)
- tin protoporphyrin IX inhibits the reaction [cordycepin inhibits the reaction [Lipopolysaccharides results in increased expression of NOS2 protein]] (PMID 29702279)
- tin protoporphyrin IX inhibits the reaction [cobaltiprotoporphyrin inhibits the reaction [Dietary Fats results in decreased phosphorylation of NOS3 protein]] (PMID 25959017)
- tin protoporphyrin IX inhibits the reaction [Dipyridamole inhibits the reaction [Lipopolysaccharides results in increased expression of PTGS2 protein]] (PMID 20940016)
- tin protoporphyrin IX inhibits the reaction [Dipyridamole inhibits the reaction [cobaltous chloride results in increased expression of SPP1 protein]] (PMID 19356721)
- tin protoporphyrin IX inhibits the reaction [cobaltiprotoporphyrin inhibits the reaction [Dietary Fats results in increased expression of and results in increased secretion of TNF protein]] (PMID 25959017)
- tin protoporphyrin IX inhibits the reaction [cordycepin inhibits the reaction [Lipopolysaccharides results in increased secretion of TNF protein]] (PMID 29702279)
- tin protoporphyrin IX inhibits the reaction [cobaltiprotoporphyrin inhibits the reaction [Dietary Fats results in increased expression of VEGFA protein]] (PMID 25959017)
- tin protoporphyrin IX inhibits the reaction [Resveratrol results in increased expression of VEGFA protein] (PMID 16198371)

Effects on cell and tissue processes:
- tin protoporphyrin IX inhibits the reaction [cobaltiprotoporphyrin inhibits the reaction [Dietary Fats results in decreased activation of protein kinase B activity]], in Kidney Glomerulus (PMID 25959017)
- tin protoporphyrin IX promotes the reaction [manganese chloride results in increased apoptotic process], in Neuroglia, Cell Line, Tumor (PMID 30040983)
- tin protoporphyrin IX inhibits the reaction [Quercetin inhibits the reaction [Hydrogen Peroxide results in increased cell death]], in Brain, Cell Line, Tumor (PMID 16647178)
- tin protoporphyrin IX promotes the reaction [manganese chloride results in decreased cell growth], in Neuroglia, Cell Line, Tumor (PMID 30040983)
- tin protoporphyrin IX inhibits the reaction [cobaltiprotoporphyrin inhibits the reaction [Oxygen deficiency results in decreased cell population proliferation]], in Myocytes, Cardiac, Cells, Cultured (PMID 24658657)
- tin protoporphyrin IX inhibits the reaction [gypenoside analog inhibits the reaction [APP protein alternative form results in decreased cell population proliferation]], in PC12 Cells (PMID 24726523)
- tin protoporphyrin IX inhibits the reaction [Isoproterenol inhibits the reaction [AGT protein results in increased cell population proliferation]], in Aorta, Muscle, Smooth, Vascular, Cells, Cultured (PMID 19483313)
- tin protoporphyrin IX inhibits the reaction [Phytoestrogens inhibits the reaction [APP protein alternative form results in decreased cell population proliferation]], in PC12 Cells (PMID 24726523)
- tin protoporphyrin IX inhibits the reaction [cobaltiprotoporphyrin inhibits the reaction [Oxygen deficiency results in increased creatine kinase activity]], in Myocytes, Cardiac, Cells, Cultured (PMID 24658657)
- tin protoporphyrin IX inhibits the reaction [cobaltiprotoporphyrin inhibits the reaction [Dietary Fats results in decreased creatinine metabolic process]], in Kidney (PMID 25959017)
- tin protoporphyrin IX inhibits the reaction [cobaltiprotoporphyrin inhibits the reaction [Dietary Fats results in decreased glucose homeostasis]], in Serum (PMID 25959017)
- tin protoporphyrin IX inhibits the reaction [cobaltiprotoporphyrin inhibits the reaction [[Dietary Fats results in decreased glucose homeostasis] which results in increased abundance of Blood Glucose]], in Serum (PMID 25959017)
- tin protoporphyrin IX inhibits the reaction [cobaltiprotoporphyrin inhibits the reaction [Oxygen deficiency results in increased lactate dehydrogenase activity]], in Myocytes, Cardiac, Cells, Cultured (PMID 24658657)
- tin protoporphyrin IX inhibits the reaction [cobaltiprotoporphyrin inhibits the reaction [Dietary Fats results in increased lipid oxidation]], in Serum (PMID 25959017)
- tin protoporphyrin IX inhibits the reaction [cobaltiprotoporphyrin inhibits the reaction [[Dietary Fats results in increased lipid oxidation] which results in increased abundance of Malondialdehyde]], in Serum (PMID 25959017)
- tin protoporphyrin IX inhibits the reaction [Acetaminophen results in increased neutrophil extravasation], in Liver (PMID 11019995)
- tin protoporphyrin IX inhibits the reaction [notoginsenoside R1 inhibits the reaction [[Oxygen co-treated with [Oxygen deficiency co-treated with Glucose deficiency]] results in increased positive regulation of apoptotic DNA fragmentation]], in Cerebral Cortex, Neurons, Cells, Cultured (PMID 24720662)
- tin protoporphyrin IX inhibits the reaction [Aminolevulinic Acid results in increased positive regulation of lipid catabolic process], in Liver (PMID 12853123)
- tin protoporphyrin IX inhibits the reaction [cobaltiprotoporphyrin inhibits the reaction [Dietary Fats results in decreased positive regulation of nitric oxide biosynthetic process]], in Kidney Glomerulus (PMID 25959017)
- tin protoporphyrin IX inhibits the reaction [cobaltiprotoporphyrin inhibits the reaction [Dietary Fats results in decreased positive regulation of protein serine/threonine kinase activity]], in Kidney Glomerulus (PMID 25959017)
- tin protoporphyrin IX inhibits the reaction [cobaltiprotoporphyrin inhibits the reaction [Dietary Fats results in increased positive regulation of reactive oxygen species biosynthetic process]], in Kidney Glomerulus (PMID 25959017)
- tin protoporphyrin IX inhibits the reaction [cordycepin inhibits the reaction [Lipopolysaccharides results in increased positive regulation of superoxide anion generation]], in Lung (PMID 29702279)
- tin protoporphyrin IX inhibits the reaction [gypenoside analog inhibits the reaction [APP protein alternative form results in increased reactive oxygen species metabolic process]], in PC12 Cells (PMID 24726523)
- tin protoporphyrin IX inhibits the reaction [Phytoestrogens inhibits the reaction [APP protein alternative form results in increased reactive oxygen species metabolic process]], in PC12 Cells (PMID 24726523)
- tin protoporphyrin IX inhibits the reaction [cobaltiprotoporphyrin inhibits the reaction [Oxygen deficiency affects regulation of mitochondrial membrane potential]], in Myocytes, Cardiac, Cells, Cultured (PMID 24658657)
- tin protoporphyrin IX inhibits the reaction [cobaltiprotoporphyrin inhibits the reaction [Dietary Fats inhibits the reaction [Acetylcholine results in increased vasodilation]]], in Aorta (PMID 25959017)
